De novo pyrimidine biosynthesis pathway
Exploring Metabolic Consequences of CPS1 and CAD Dysregulation in Hepatocellular Carcinoma by Network Reconstruction. Ozbil E Dumenci, et al. J Hepatocell Carcinoma. 2020;7:1-9. PMC6955626, Figure 2

De novo pyrimidine biosynthesis pathway. Carbamoyl Phosphate Synthetase II (CPS2), the cytosolic form of the enzyme CPS1 found in the mitochondrial matrix taking part in the urea cycle, catalyses the reaction leading to the formation of carbamoyl phosphate from HCO3−, glutamine, ATP and water. The generated carbamoyl phosphate and aspartate are used to generate pyrimidines though the steps as seen above. Note that thymidine 5ʹ-triphosphate (TTP), another pyrimidine is generated from CTP. Those marked * are components of the CAD complex.,,

Possible Homo sapiens genes, matched automatically to the figure's text: SLC25A1, WDTC1
